One subsystem of iECSP_1301, a genome-scale metabolic model of Escherichia coli O157:H7 str. TW14359: 324 reactions and 239 genes (part 2 of 2).

- H+ [periplasm] + L-Leucine [periplasm] <-> H+ [cytosol] + L-Leucine [cytosol]. L-leucine reversible transport via proton symport (periplasm), encoded by brnQ [ECSP_0465].
- ATP [cytosol] + H2O [cytosol] + Isethionic acid [periplasm] -> ADP [cytosol] + H+ [cytosol] + Isethionic acid [cytosol] + Phosphate [cytosol]. Isethionate transport via ABC system (periplasm), encoded by (tauA [ECSP_0428] and tauB [ECSP_0429] and tauC [ECSP_0430]) or (ssuA [ECSP_1041] and ssuB [ECSP_1038] and ssuC [ECSP_1039]).
- ATP [cytosol] + H2O [cytosol] + KDO(2)-lipid IV(A) [cytosol] -> ADP [cytosol] + H+ [cytosol] + KDO(2)-lipid IV(A) [periplasm] + Phosphate [cytosol]. KDO(2)-lipid IV A transport via ABC system (periplasm), encoded by msbA [ECSP_1018].
- H+ [periplasm] + Lipoate [periplasm] -> H+ [cytosol] + Lipoate [cytosol]. Lipoate transport via proton symport (periplasm), no gene assigned.
- H+ [periplasm] + L-Lactate [periplasm] <-> H+ [cytosol] + L-Lactate [cytosol]. L-lactate reversible transport via proton symport (periplasm), encoded by lldP [ECSP_4600].
- 3-(3-hydroxy-phenyl)propionate [periplasm] + H+ [periplasm] <-> 3-(3-hydroxy-phenyl)propionate [cytosol] + H+ [cytosol]. 3-(3-hydroxyphenyl)propionate transport via proton symport, reversible (periplasm), encoded by mhpT [ECSP_0417].
- D-Mannose 6-phosphate [periplasm] + 2 Phosphate [cytosol] -> D-Mannose 6-phosphate [cytosol] + 2 Phosphate [periplasm]. Mannose-6-phosphate transport via phosphate antiport (periplasm), encoded by uhpT [ECSP_4715].
- D-Mannose [periplasm] + Phosphoenolpyruvate [cytosol] -> D-Mannose 6-phosphate [cytosol] + Pyruvate [cytosol]. D-mannose transport via PEP:Pyr PTS (periplasm), encoded by manX [ECSP_2390] and manY [ECSP_2391] and manZ [ECSP_2392] and ptsH [ECSP_3363] and ptsI [ECSP_3364].
- H+ [periplasm] + L-Lyxose [periplasm] -> H+ [cytosol] + L-Lyxose [cytosol]. L-Lyxose transport via proton symport (periplasm), encoded by rhaT [ECSP_4969].
- 2 H+ [periplasm] + D-Malate [periplasm] -> 2 H+ [cytosol] + D-Malate [cytosol]. D-Malate transport via proton symport (2 H) (periplasm), encoded by dctA [ECSP_4518].
- ATP [cytosol] + H2O [cytosol] + Maltohexaose [periplasm] -> ADP [cytosol] + H+ [cytosol] + Maltohexaose [cytosol] + Phosphate [cytosol]. Maltohexaose transport via ABC system (periplasm), encoded by malE [ECSP_5112] and malF [ECSP_5111] and malG [ECSP_5110] and malK [ECSP_5113].
- ATP [cytosol] + H2O [cytosol] + Maltopentaose [periplasm] -> ADP [cytosol] + H+ [cytosol] + Maltopentaose [cytosol] + Phosphate [cytosol]. Maltopentaose transport via ABC system (periplasm), encoded by malE [ECSP_5112] and malF [ECSP_5111] and malG [ECSP_5110] and malK [ECSP_5113].
- Methanol [periplasm] <-> Methanol [cytosol]. Methanol reversible transport via diffusion (periplasm), spontaneous (no gene).
- ATP [cytosol] + H2O [cytosol] + Maltotriose [periplasm] -> ADP [cytosol] + H+ [cytosol] + Maltotriose [cytosol] + Phosphate [cytosol]. Maltotriose transport via ABC system (periplasm) (EC 3.6.3), encoded by malE [ECSP_5112] and malF [ECSP_5111] and malG [ECSP_5110] and malK [ECSP_5113].
- ATP [cytosol] + H2O [cytosol] + Maltotetraose [periplasm] -> ADP [cytosol] + H+ [cytosol] + Maltotetraose [cytosol] + Phosphate [cytosol]. Maltotetraose transport via ABC system (periplasm) (EC 3.6.3), encoded by malE [ECSP_5112] and malF [ECSP_5111] and malG [ECSP_5110] and malK [ECSP_5113].
- ATP [cytosol] + H2O [cytosol] + D-Methionine [periplasm] -> ADP [cytosol] + H+ [cytosol] + D-Methionine [cytosol] + Phosphate [cytosol]. D-methionine transport via ABC system (periplasm), encoded by metI [ECSP_0197] and metN [ECSP_0198] and metQ [ECSP_0196].
- ATP [cytosol] + H2O [cytosol] + Maltose [periplasm] -> ADP [cytosol] + H+ [cytosol] + Maltose [cytosol] + Phosphate [cytosol]. Maltose transport via ABC system (periplasm) (EC 3.6.3.19), encoded by malE [ECSP_5112] and malF [ECSP_5111] and malG [ECSP_5110] and malK [ECSP_5113].
- Maltose [periplasm] + Phosphoenolpyruvate [cytosol] -> Maltose 6'-phosphate [cytosol] + Pyruvate [cytosol]. Maltose transport via PEP:Pyr PTS (periplasm), encoded by crr [ECSP_3365] and malX [ECSP_2185] and ptsH [ECSP_3363] and ptsI [ECSP_3364].
- ATP [cytosol] + H2O [cytosol] + L-Methionine Sulfoxide [periplasm] -> ADP [cytosol] + H+ [cytosol] + L-Methionine Sulfoxide [cytosol] + Phosphate [cytosol]. L-methionine S-oxide transport via ABC system (periplasm), no gene assigned.
- ATP [cytosol] + H2O [cytosol] + L-methionine-R-sulfoxide [periplasm] -> ADP [cytosol] + H+ [cytosol] + L-methionine-R-sulfoxide [cytosol] + Phosphate [cytosol]. L-methionine R-oxide transport via ABC system (periplasm), no gene assigned.
- Hypoxanthine [periplasm] <-> Hypoxanthine [cytosol]. Hypoxanthine transport (periplasm), no gene assigned.
- ATP [cytosol] + H2O [cytosol] + L-Methionine [periplasm] -> ADP [cytosol] + H+ [cytosol] + L-Methionine [cytosol] + Phosphate [cytosol]. L-methionine transport via ABC system (periplasm), encoded by metI [ECSP_0197] and metN [ECSP_0198] and metQ [ECSP_0196].
- ATP [cytosol] + H2O [cytosol] + Methanesulfonate [periplasm] -> ADP [cytosol] + H+ [cytosol] + Methanesulfonate [cytosol] + Phosphate [cytosol]. Methanesulfonate transport via ABC system (periplasm), encoded by ssuA [ECSP_1041] and ssuB [ECSP_1038] and ssuC [ECSP_1039].
- Nicotinate [periplasm] -> Nicotinate [cytosol]. Nicotinic acid uptake (periplasm), no gene assigned.
- D-Mannitol [periplasm] + Phosphoenolpyruvate [cytosol] -> D-Mannitol 1-phosphate [cytosol] + Pyruvate [cytosol]. Mannitol transport via PEP:Pyr PTS (periplasm), encoded by mtlA [ECSP_4592] and ptsH [ECSP_3363] and ptsI [ECSP_3364].
- H+ [periplasm] + Manganese [periplasm] -> H+ [cytosol] + Manganese [cytosol]. Manganese (Mn+2) transport in via proton symport (periplasm), encoded by mntH [ECSP_3341].
- ATP [cytosol] + H2O [cytosol] + 1,2-didodecanoyl-sn-glycerol 3-phosphate [cytosol] -> ADP [cytosol] + H+ [cytosol] + 1,2-didodecanoyl-sn-glycerol 3-phosphate [periplasm] + Phosphate [cytosol]. Phosphatidate transport via ABC system (n-C12:0, periplasm), encoded by msbA [ECSP_1018].
- ATP [cytosol] + H2O [cytosol] + 1,2-ditetradecanoyl-sn-glycerol 3-phosphate [cytosol] -> ADP [cytosol] + H+ [cytosol] + 1,2-ditetradecanoyl-sn-glycerol 3-phosphate [periplasm] + Phosphate [cytosol]. Phosphatidate transport via ABC system (n-C14:0, periplasm), encoded by msbA [ECSP_1018].
- ATP [cytosol] + H2O [cytosol] + 1,2-ditetradec-7-enoyl-sn-glycerol 3-phosphate [cytosol] -> ADP [cytosol] + H+ [cytosol] + 1,2-ditetradec-7-enoyl-sn-glycerol 3-phosphate [periplasm] + Phosphate [cytosol]. Phosphatidate transport via ABC system (n-C14:1, periplasm), encoded by msbA [ECSP_1018].
- ATP [cytosol] + H2O [cytosol] + 1,2-dihexadecanoyl-sn-glycerol 3-phosphate [cytosol] -> ADP [cytosol] + H+ [cytosol] + 1,2-dihexadecanoyl-sn-glycerol 3-phosphate [periplasm] + Phosphate [cytosol]. Phosphatidate transport via ABC system (n-C16:0, periplasm), encoded by msbA [ECSP_1018].
- ATP [cytosol] + H2O [cytosol] + 1,2-dihexadec-9-enoyl-sn-glycerol 3-phosphate [cytosol] -> ADP [cytosol] + H+ [cytosol] + 1,2-dihexadec-9-enoyl-sn-glycerol 3-phosphate [periplasm] + Phosphate [cytosol]. Phosphatidate transport via ABC system (n-C16:1, periplasm), encoded by msbA [ECSP_1018].
- ATP [cytosol] + H2O [cytosol] + 1,2-dioctadecanoyl-sn-glycerol 3-phosphate [cytosol] -> ADP [cytosol] + H+ [cytosol] + 1,2-dioctadecanoyl-sn-glycerol 3-phosphate [periplasm] + Phosphate [cytosol]. Phosphatidate transport via ABC system (n-C18:0, periplasm), encoded by msbA [ECSP_1018].
- ATP [cytosol] + H2O [cytosol] + 1,2-dioctadec-11-enoyl-sn-glycerol 3-phosphate [cytosol] -> ADP [cytosol] + H+ [cytosol] + 1,2-dioctadec-11-enoyl-sn-glycerol 3-phosphate [periplasm] + Phosphate [cytosol]. Phosphatidate transport via ABC system (n-C18:1, periplasm), encoded by msbA [ECSP_1018].
- NMN [periplasm] -> NMN [cytosol]. NMN permease (periplasm), encoded by pnuC [ECSP_0803].
- H+ [periplasm] + Phenylacetaldehyde [periplasm] <-> H+ [cytosol] + Phenylacetaldehyde [cytosol]. Phenylacetaldehyde reversible transport via proton symport (periplasm), no gene assigned.
- H2O [cytosol] + NMN [periplasm] -> H+ [cytosol] + Nicotinamide [cytosol] + Alpha-D-Ribose 5-phosphate [cytosol]. NMN transport via NMN glycohydrolase (periplasm) (EC 3.2.2.14), no gene assigned.
- ATP [cytosol] + H2O [cytosol] + Phosphatidylethanolamine (didodecanoyl, n-C12:0) [cytosol] -> ADP [cytosol] + H+ [cytosol] + Phosphatidylethanolamine (didodecanoyl, n-C12:0) [periplasm] + Phosphate [cytosol]. Phosphatidylethanolamine transport via ABC system (n-C12:0, periplasm), encoded by msbA [ECSP_1018].
- ATP [cytosol] + H2O [cytosol] + Phosphatidylethanolamine (ditetradecanoyl, n-C14:0) [cytosol] -> ADP [cytosol] + H+ [cytosol] + Phosphatidylethanolamine (ditetradecanoyl, n-C14:0) [periplasm] + Phosphate [cytosol]. Phosphatidylethanolamine transport via ABC system (n-C14:0, periplasm), encoded by msbA [ECSP_1018].
- ATP [cytosol] + H2O [cytosol] + Phosphatidylethanolamine (ditetradec-7-enoyl, n-C14:1) [cytosol] -> ADP [cytosol] + H+ [cytosol] + Phosphatidylethanolamine (ditetradec-7-enoyl, n-C14:1) [periplasm] + Phosphate [cytosol]. Phosphatidylethanolamine transport via ABC system (n-C14:1, periplasm), encoded by msbA [ECSP_1018].
- ATP [cytosol] + H2O [cytosol] + Phosphatidylethanolamine (dihexadecanoyl, n-C16:0) [cytosol] -> ADP [cytosol] + H+ [cytosol] + Phosphatidylethanolamine (dihexadecanoyl, n-C16:0) [periplasm] + Phosphate [cytosol]. Phosphatidylethanolamine transport via ABC system (n-C16:0, periplasm), encoded by msbA [ECSP_1018].
- ATP [cytosol] + H2O [cytosol] + Phosphatidylethanolamine (dihexadec-9enoyl, n-C16:1) [cytosol] -> ADP [cytosol] + H+ [cytosol] + Phosphatidylethanolamine (dihexadec-9enoyl, n-C16:1) [periplasm] + Phosphate [cytosol]. Phosphatidylethanolamine transport via ABC system (n-C16:1, periplasm), encoded by msbA [ECSP_1018].
- ATP [cytosol] + H2O [cytosol] + Phosphatidylethanolamine (dioctadecanoyl, n-C18:0) [cytosol] -> ADP [cytosol] + H+ [cytosol] + Phosphatidylethanolamine (dioctadecanoyl, n-C18:0) [periplasm] + Phosphate [cytosol]. Phosphatidylethanolamine transport via ABC system (n-C18:0, periplasm), encoded by msbA [ECSP_1018].
- ATP [cytosol] + H2O [cytosol] + Phosphatidylethanolamine (dioctadec-11-enoyl, n-C18:1) [cytosol] -> ADP [cytosol] + H+ [cytosol] + Phosphatidylethanolamine (dioctadec-11-enoyl, n-C18:1) [periplasm] + Phosphate [cytosol]. Phosphatidylethanolamine transport via ABC system (n-C18:1, periplasm), encoded by msbA [ECSP_1018].
- 2 H+ [periplasm] + Orotate [periplasm] -> 2 H+ [cytosol] + Orotate [cytosol]. Orotate transport via proton symport (2 H) (periplasm), encoded by dctA [ECSP_4518].
- ATP [cytosol] + H2O [cytosol] + Phosphatidylglycerol (didodecanoyl, n-C12:0) [cytosol] -> ADP [cytosol] + H+ [cytosol] + Phosphatidylglycerol (didodecanoyl, n-C12:0) [periplasm] + Phosphate [cytosol]. Phosphatidylglycerol transport via ABC system (n-C12:0, periplasm), encoded by msbA [ECSP_1018].
- ATP [cytosol] + H2O [cytosol] + Phosphatidylglycerol (ditetradecanoyl, n-C14:0) [cytosol] -> ADP [cytosol] + H+ [cytosol] + Phosphatidylglycerol (ditetradecanoyl, n-C14:0) [periplasm] + Phosphate [cytosol]. Phosphatidylglycerol transport via ABC system (n-C14:0, periplasm), encoded by msbA [ECSP_1018].
- ATP [cytosol] + H2O [cytosol] + Phosphatidylglycerol (ditetradec-7-enoyl, n-C14:1) [cytosol] -> ADP [cytosol] + H+ [cytosol] + Phosphatidylglycerol (ditetradec-7-enoyl, n-C14:1) [periplasm] + Phosphate [cytosol]. Phosphatidylglycerol transport via ABC system (n-C14:1, periplasm), encoded by msbA [ECSP_1018].
- ATP [cytosol] + H2O [cytosol] + Phosphatidylglycerol (dihexadecanoyl, n-C16:0) [cytosol] -> ADP [cytosol] + H+ [cytosol] + Phosphatidylglycerol (dihexadecanoyl, n-C16:0) [periplasm] + Phosphate [cytosol]. Phosphatidylglycerol transport via ABC system (n-C16:0, periplasm), encoded by msbA [ECSP_1018].
- ATP [cytosol] + H2O [cytosol] + Phosphatidylglycerol (dihexadec-9-enoyl, n-C16:1) [cytosol] -> ADP [cytosol] + H+ [cytosol] + Phosphatidylglycerol (dihexadec-9-enoyl, n-C16:1) [periplasm] + Phosphate [cytosol]. Phosphatidylglycerol transport via ABC system (n-C16:1, periplasm), encoded by msbA [ECSP_1018].
- ATP [cytosol] + H2O [cytosol] + Phosphatidylglycerol (dioctadecanoyl, n-C18:0) [cytosol] -> ADP [cytosol] + H+ [cytosol] + Phosphatidylglycerol (dioctadecanoyl, n-C18:0) [periplasm] + Phosphate [cytosol]. Phosphatidylglycerol transport via ABC system (n-C18:0, periplasm), encoded by msbA [ECSP_1018].
- ATP [cytosol] + H2O [cytosol] + Phosphatidylglycerol (dioctadec-11-enoyl, n-C18:1) [cytosol] -> ADP [cytosol] + H+ [cytosol] + Phosphatidylglycerol (dioctadec-11-enoyl, n-C18:1) [periplasm] + Phosphate [cytosol]. Phosphatidylglycerol transport via ABC system (n-C18:1, periplasm), encoded by msbA [ECSP_1018].
- ATP [cytosol] + H2O [cytosol] + Phosphatidylglycerophosphate (didodecanoyl, n-C12:0) [cytosol] -> ADP [cytosol] + H+ [cytosol] + Phosphatidylglycerophosphate (didodecanoyl, n-C12:0) [periplasm] + Phosphate [cytosol]. Phosphatidylglycerophosphate transport via ABC system (n-C12:0, periplasm), encoded by msbA [ECSP_1018].
- ATP [cytosol] + H2O [cytosol] + Phosphatidylglycerophosphate (ditetradecanoyl, n-C14:0) [cytosol] -> ADP [cytosol] + H+ [cytosol] + Phosphatidylglycerophosphate (ditetradecanoyl, n-C14:0) [periplasm] + Phosphate [cytosol]. Phosphatidylglycerophosphate transport via ABC system (n-C14:0, periplasm), encoded by msbA [ECSP_1018].
- ATP [cytosol] + H2O [cytosol] + Phosphatidylglycerophosphate (ditetradec-7-enoyl, n-C14:1) [cytosol] -> ADP [cytosol] + H+ [cytosol] + Phosphatidylglycerophosphate (ditetradec-7-enoyl, n-C14:1) [periplasm] + Phosphate [cytosol]. Phosphatidylglycerophosphate transport via ABC system (n-C14:1, periplasm), encoded by msbA [ECSP_1018].
- ATP [cytosol] + H2O [cytosol] + Phosphatidylglycerophosphate (dihexadecanoyl, n-C16:0) [cytosol] -> ADP [cytosol] + H+ [cytosol] + Phosphatidylglycerophosphate (dihexadecanoyl, n-C16:0) [periplasm] + Phosphate [cytosol]. Phosphatidylglycerophosphate transport via ABC system (n-C16:0, periplasm), encoded by msbA [ECSP_1018].
- ATP [cytosol] + H2O [cytosol] + Phosphatidylglycerophosphate (dihexadec-9-enoyl, n-C16:1) [cytosol] -> ADP [cytosol] + H+ [cytosol] + Phosphatidylglycerophosphate (dihexadec-9-enoyl, n-C16:1) [periplasm] + Phosphate [cytosol]. Phosphatidylglycerophosphate transport via ABC system (n-C16:1, periplasm), encoded by msbA [ECSP_1018].
- ATP [cytosol] + H2O [cytosol] + Phosphatidylglycerophosphate (dioctadecanoyl, n-C18:0) [cytosol] -> ADP [cytosol] + H+ [cytosol] + Phosphatidylglycerophosphate (dioctadecanoyl, n-C18:0) [periplasm] + Phosphate [cytosol]. Phosphatidylglycerophosphate transport via ABC system (n-C18:0, periplasm), encoded by msbA [ECSP_1018].
- ATP [cytosol] + H2O [cytosol] + Phosphatidylglycerophosphate (dioctadec-11-enoyl, n-C18:1) [cytosol] -> ADP [cytosol] + H+ [cytosol] + Phosphatidylglycerophosphate (dioctadec-11-enoyl, n-C18:1) [periplasm] + Phosphate [cytosol]. Phosphatidylglycerophosphate transport via ABC system (n-C18:1, periplasm), encoded by msbA [ECSP_1018].
- ATP [cytosol] + H2O [cytosol] + Protoheme [cytosol] -> ADP [cytosol] + H+ [cytosol] + Protoheme [periplasm] + Phosphate [cytosol]. Protoheme transport via ABC system (periplasm) (EC 3.6.3.41), encoded by ccmA [ECSP_3080] and ccmB [ECSP_3079] and ccmC [ECSP_3078] and ccmD [ECSP_3077] and ccmE [ECSP_3076].
- Sodium [periplasm] + (R)-Pantothenate [periplasm] -> Sodium [cytosol] + (R)-Pantothenate [cytosol]. Pantothenate sodium symporter (periplasm), encoded by panF [ECSP_4227].
- H+ [periplasm] + L-Phenylalanine [periplasm] <-> H+ [cytosol] + L-Phenylalanine [cytosol]. L-phenylalanine reversible transport via proton symport (periplasm), encoded by yddG [ECSP_1957] or aroP [ECSP_0113] or pheP [ECSP_0628].
- Propanal [cytosol] <-> Propanal [periplasm]. Propanal transport via channel (periplasm), no gene assigned.
- Sodium [periplasm] + Propionate (n-C3:0) [periplasm] -> Sodium [cytosol] + Propionate (n-C3:0) [cytosol]. Na+/Propionate symporter (periplasm), encoded by putP [ECSP_1184].
- H+ [periplasm] + Phenylpropanoate [periplasm] <-> H+ [cytosol] + Phenylpropanoate [cytosol]. 3-phenylpropionate transport via proton symport, reversible (periplasm), encoded by hcaT [ECSP_3480].
- Pyridoxine [periplasm] -> Pyridoxine [cytosol]. Pyridoxine import, no gene assigned.
- Pyridoxal [periplasm] -> Pyridoxal [cytosol]. Pyridoxal import, no gene assigned.
- ATP [cytosol] + H2O [cytosol] + L-Prolinylglycine [periplasm] -> ADP [cytosol] + H+ [cytosol] + Phosphate [cytosol] + L-Prolinylglycine [cytosol]. L-Prolinylglycine (Pro-Gly) transport via ABC system (periplasm), encoded by dppA [ECSP_4535] and dppB [ECSP_4534] and dppC [ECSP_4533] and dppD [ECSP_4532] and dppF [ECSP_4531].
- ATP [cytosol] + H2O [cytosol] + L-Proline [periplasm] -> ADP [cytosol] + H+ [cytosol] + Phosphate [cytosol] + L-Proline [cytosol]. L-proline transport via ABC system (periplasm), encoded by proV [ECSP_3625] and proW [ECSP_3626] and proX [ECSP_3627].
- H+ [periplasm] + L-Proline [periplasm] <-> H+ [cytosol] + L-Proline [cytosol]. L-proline reversible transport via proton symport (periplasm), encoded by proP [ECSP_5210].
- Sodium [periplasm] + L-Proline [periplasm] -> Sodium [cytosol] + L-Proline [cytosol]. Na+/Proline-L symporter (periplasm), encoded by putP [ECSP_1184].
- H+ [periplasm] + Psicoselysine [periplasm] -> H+ [cytosol] + Psicoselysine [cytosol]. Psicoselysine transport via proton symport (periplasm), encoded by frlA [ECSP_4328].
- Quinate [periplasm] <-> Quinate [cytosol]. Quinate transport (periplasm), no gene assigned.
- ATP [cytosol] + H2O [cytosol] + D-Ribose [periplasm] -> ADP [cytosol] + H+ [cytosol] + Phosphate [cytosol] + D-Ribose [cytosol]. D-ribose transport via ABC system (periplasm) (EC 3.6.3.17), encoded by (yjfF [ECSP_5331] and ytfQ [ECSP_5328] and ytfR [ECSP_5329] and ytfT [ECSP_5330]) or (rbsA [ECSP_4799] and rbsB [ECSP_4801] and rbsC [ECSP_4800] and rbsD [ECSP_4798]).
- H+ [periplasm] + L-Rhamnose [periplasm] -> H+ [cytosol] + L-Rhamnose [cytosol]. L-rhamnose transport via proton symport (periplasm), encoded by rhaT [ECSP_4969].
- ATP [cytosol] + H2O [cytosol] + Putrescine [periplasm] -> ADP [cytosol] + H+ [cytosol] + Phosphate [cytosol] + Putrescine [cytosol]. Putrescine transport via ABC system (periplasm) (EC 3.6.3.31), encoded by (potF [ECSP_0954] and potG [ECSP_0955] and potH [ECSP_0956] and potI [ECSP_0957]) or (potA [ECSP_1486] and potB [ECSP_1485] and potC [ECSP_1424] and potD [ECSP_1423]) or (ydcS [ECSP_1920] and ydcT [ECSP_1921] and ydcU [ECSP_1922] and ydcV [ECSP_1923]).
- Ornithine [cytosol] + Putrescine [periplasm] <-> Ornithine [periplasm] + Putrescine [cytosol]. Putrescine/ornithine antiporter (periplasm), encoded by potE [ECSP_0737].
- L-Arginine [periplasm] + Ornithine [cytosol] <-> L-Arginine [cytosol] + Ornithine [periplasm]. Arginine/ornithine antiporter (periplasm), encoded by ydgI [ECSP_2169].
- Agmatine [cytosol] + L-Arginine [periplasm] <-> Agmatine [periplasm] + L-Arginine [cytosol]. Arginine/agmatine antiport (periplasm), encoded by adiC [ECSP_5214].
- L-Arginine [cytosol] + H+ [periplasm] -> L-Arginine [periplasm] + H+ [cytosol]. L-arginine transport out via proton antiport (cytoplasm to periplasm), encoded by argO [ECSP_3889].
- L-Arginine [periplasm] + ATP [cytosol] + H2O [cytosol] -> ADP [cytosol] + L-Arginine [cytosol] + H+ [cytosol] + Phosphate [cytosol]. L-arginine transport via ABC system (periplasm) (EC 3.6.3.21), encoded by (argT [ECSP_3185] and hisM [ECSP_3182] and hisP [ECSP_3181] and hisQ [ECSP_3183]) or (artI [ECSP_0966] and artJ [ECSP_0963] and artM [ECSP_0964] and artP [ECSP_0967] and artQ [ECSP_0965]).
- ATP [cytosol] + H2O [cytosol] + Ornithine [periplasm] -> ADP [cytosol] + H+ [cytosol] + Ornithine [cytosol] + Phosphate [cytosol]. Ornithine transport via ABC system (periplasm) (EC 3.6.3.21), encoded by argT [ECSP_3185] and hisM [ECSP_3182] and hisP [ECSP_3181] and hisQ [ECSP_3183].
- H+ [periplasm] + Putrescine [periplasm] -> H+ [cytosol] + Putrescine [cytosol]. Putrescine transport in via proton symport, encoded by puuP [ECSP_1821] or potE [ECSP_0737].
- H+ [periplasm] + Shikimate [periplasm] -> H+ [cytosol] + Shikimate [cytosol]. Shikimate transport in via proton symport (periplasm), encoded by shiA [ECSP_2643].
- Phosphoenolpyruvate [cytosol] + D-Sorbitol [periplasm] -> Pyruvate [cytosol] + D-Sorbitol 6-phosphate [cytosol]. D-sorbitol transport via PEP:Pyr PTS (periplasm), encoded by ptsH [ECSP_3363] and ptsI [ECSP_3364] and srlA and srlB [ECSP_3652] and srlE.
- H+ [periplasm] + L-Serine [periplasm] <-> H+ [cytosol] + L-Serine [cytosol]. L-serine reversible transport via proton symport (periplasm), encoded by sdaC [ECSP_3748] or tdcC [ECSP_4088].
- Sodium [periplasm] + L-Serine [periplasm] -> Sodium [cytosol] + L-Serine [cytosol]. L-serine via sodium symport (periplasm), encoded by sstT [ECSP_4063].
- Phosphoenolpyruvate [cytosol] + Sucrose [periplasm] -> Pyruvate [cytosol] + Sucrose 6-phosphate [cytosol]. Sucrose transport via PEP:Pyr  (periplasm), encoded by crr [ECSP_3365] and murP [ECSP_3376] and ptsH [ECSP_3363] and ptsI [ECSP_3364].
- ATP [cytosol] + H2O [cytosol] + Sulfoacetate [periplasm] -> ADP [cytosol] + H+ [cytosol] + Phosphate [cytosol] + Sulfoacetate [cytosol]. Sulfoacetate transport via ABC system (periplasm), encoded by ssuA [ECSP_1041] and ssuB [ECSP_1038] and ssuC [ECSP_1039].
- 3 H+ [periplasm] + D-tartrate [periplasm] -> 3 H+ [cytosol] + D-tartrate [cytosol]. D-tartrate transport via proton symport (3 H) (periplasm), encoded by dcuB [ECSP_5222].
- Pyridoxamine [periplasm] -> Pyridoxamine [cytosol]. Pyridoxamine import, no gene assigned.
- ATP [cytosol] + H2O [cytosol] + Taurine [periplasm] -> ADP [cytosol] + H+ [cytosol] + Phosphate [cytosol] + Taurine [cytosol]. Taurine transport via ABC system (periplasm) (EC 3.6.3.36), encoded by tauA [ECSP_0428] and tauB [ECSP_0429] and tauC [ECSP_0430].
- Protein disulfide isomerase II (oxidized) [periplasm] + Fused thiol:disulfide interchange protein (reduced) [cytosol] -> Protein disulfide isomerase II (reduced) [periplasm] + Fused thiol:disulfide interchange protein (oxidized) [cytosol]. Thiol:disulfide reductase (DsbC), encoded by dsbC [ECSP_3861] and dipZ [ECSP_5236].
- Fused thiol:disulfide interchange protein (reduced) [cytosol] + Periplasmic disulfide isomerase/thiol-disulphide oxidase (oxidized) [periplasm] -> Fused thiol:disulfide interchange protein (oxidized) [cytosol] + Periplasmic disulfide isomerase/thiol-disulphide oxidase (reduced) [periplasm]. Thiol:disulfide reductase (DsbG), encoded by dipZ [ECSP_5236] and dsbG [ECSP_0659].
- H+ [periplasm] + Thymidine [periplasm] -> H+ [cytosol] + Thymidine [cytosol]. Thymidine transport in via proton symport (periplasm), encoded by nupC [ECSP_3342] or nupG [ECSP_3936].
- ATP [cytosol] + H2O [cytosol] + Thiamin [periplasm] -> ADP [cytosol] + H+ [cytosol] + Phosphate [cytosol] + Thiamin [cytosol]. Thiamine transport via ABC system (periplasm), encoded by tbpA [ECSP_0072] and thiP [ECSP_0071] and thiQ [ECSP_0070].
- Phosphoenolpyruvate [cytosol] + Trehalose [periplasm] -> Pyruvate [cytosol] + Alpha,alpha'-Trehalose 6-phosphate [cytosol]. Trehalose transport via PEP:Pyr PTS (periplasm) (EC 2.7.1.69), encoded by crr [ECSP_3365] and ptsH [ECSP_3363] and ptsI [ECSP_3364] and treB [ECSP_5341].
- H+ [periplasm] + L-Tryptophan [periplasm] <-> H+ [cytosol] + L-Tryptophan [cytosol]. L-tryptophan reversible transport via proton symport (periplasm), encoded by mtr [ECSP_4136] or tnaB [ECSP_4757] or yddG [ECSP_1957] or aroP [ECSP_0113].
- H+ [periplasm] + Thymine [cytosol] -> H+ [cytosol] + Thymine [periplasm]. Thymine transport out via proton antiport (periplasm), no gene assigned.
- H+ [periplasm] + L-Tyrosine [periplasm] <-> H+ [cytosol] + L-Tyrosine [cytosol]. L-tyrosine reversible transport via proton symport (periplasm), encoded by yddG [ECSP_1957] or tyrP [ECSP_2480] or aroP [ECSP_0113] or pheP [ECSP_0628].
- H+ [periplasm] + Hexanoate (n-C6:0) [periplasm] <-> H+ [cytosol] + Hexanoate (n-C6:0) [cytosol]. Hexanoate transport via proton symport, reversible (periplasm), no gene assigned.
- 1-deoxy-D-xylulose [periplasm] + H+ [periplasm] -> 1-deoxy-D-xylulose [cytosol] + H+ [cytosol]. 1-deoxy-d-xyluose transport, no gene assigned.
- H+ [periplasm] + Uracil [periplasm] -> H+ [cytosol] + Uracil [cytosol]. Uracil transport in via proton symport (periplasm), encoded by uraA [ECSP_3436].
- H+ [periplasm] + Uracil [periplasm] <-> H+ [cytosol] + Uracil [cytosol]. Uracil transport in via proton symport (periplasm), encoded by ycdG [ECSP_1175].
- 4-Hydroxy-L-threonine [periplasm] + H+ [periplasm] <-> 4-Hydroxy-L-threonine [cytosol] + H+ [cytosol]. 4-hydroxy-L-threonine transport, encoded by tdcC [ECSP_4088].
- Urea [periplasm] <-> Urea [cytosol]. Urea transport via facilitate diffusion (periplasm), encoded by glpF [ECSP_4990].
- H+ [periplasm] + Uridine [periplasm] -> H+ [cytosol] + Uridine [cytosol]. Uridine transport in via proton symport (periplasm), encoded by nupC [ECSP_3342] or nupG [ECSP_3936].
- ATP [cytosol] + H2O [cytosol] + L-Valine [periplasm] -> ADP [cytosol] + H+ [cytosol] + Phosphate [cytosol] + L-Valine [cytosol]. L-valine transport via ABC system (periplasm), encoded by livF [ECSP_4407] and livG [ECSP_4408] and livH [ECSP_4410] and livJ [ECSP_4416] and livM [ECSP_4409].
- H+ [periplasm] + L-Valine [periplasm] <-> H+ [cytosol] + L-Valine [cytosol]. L-valine reversible transport via proton symport (periplasm), encoded by brnQ [ECSP_0465] or (ygaH [ECSP_3630] and ygaZ [ECSP_3629]).
- H+ [periplasm] + Xanthine [periplasm] -> H+ [cytosol] + Xanthine [cytosol]. Xanthine transport in via proton symport (periplasm), encoded by yicE [ECSP_4649] or ygfO [ECSP_3852].
- Xanthine [periplasm] <-> Xanthine [cytosol]. Xanthine reversible transport (periplasm), no gene assigned.
- ATP [cytosol] + H2O [cytosol] + D-Xylose [periplasm] -> ADP [cytosol] + H+ [cytosol] + Phosphate [cytosol] + D-Xylose [cytosol]. D-xylose transport via ABC system (periplasm), encoded by xylF [ECSP_4562] and xylG [ECSP_4563] and xylH [ECSP_4564].
- H+ [periplasm] + D-Xylose [periplasm] -> H+ [cytosol] + D-Xylose [cytosol]. D-xylose transport in via proton symport (periplasm), encoded by xylE [ECSP_5109].
- N-Acetyl-D-galactosamine [periplasm] + Phosphoenolpyruvate [cytosol] -> N Acetyl D galactosamine 6 phosphate [cytosol] + Pyruvate [cytosol]. N-Acetyl-D-galactosamine transport via PEP:Pyr PTS  (periplasm), encoded by agaV [ECSP_4104] and agaW [ECSP_4105] and agaE [ECSP_4106] and agaF [ECSP_4107] and agaA [ECSP_4108].
- H+ [periplasm] + L-Malate [cytosol] -> H+ [cytosol] + L-Malate [periplasm]. L-malate transport out via proton antiport (periplasm), no gene assigned.
- 2 H+ [periplasm] + L-Malate [periplasm] -> 2 H+ [cytosol] + L-Malate [cytosol]. Malate transport via proton symport (2 H) (periplasm), encoded by dctA [ECSP_4518].
- 3 H+ [periplasm] + L-Malate [periplasm] -> 3 H+ [cytosol] + L-Malate [cytosol]. Malate transport via proton symport (3 H) (periplasm), encoded by dcuB [ECSP_5222] or dcuA [ECSP_5238].
- L-Malate [periplasm] + Succinate [cytosol] -> L-Malate [cytosol] + Succinate [periplasm]. Succinate:malate antiporter (periplasm), encoded by dcuA [ECSP_5238] or dcuB [ECSP_5222] or dcuC [ECSP_0675]. Closed in the default model.
- 2 H+ [periplasm] + Succinate [periplasm] -> 2 H+ [cytosol] + Succinate [cytosol]. Succinate transport via proton symport (2 H) (periplasm), encoded by dctA [ECSP_4518].
- Citrate [periplasm] + Succinate [cytosol] -> Citrate [cytosol] + Succinate [periplasm]. Citrate transport via succinate antiport (periplasm), encoded by citT [ECSP_0666].
- Citrate [cytosol] + H+ [periplasm] -> Citrate [periplasm] + H+ [cytosol]. Citrate transport out via proton antiport (periplasm), no gene assigned.
- 3 H+ [periplasm] + Succinate [periplasm] -> 3 H+ [cytosol] + Succinate [cytosol]. Succintate transport via proton symport (3 H) (periplasm), encoded by dcuB [ECSP_5222] or dcuA [ECSP_5238].
- L-Aspartate [periplasm] + Succinate [cytosol] -> L-Aspartate [cytosol] + Succinate [periplasm]. Succinate:aspartate antiporter (periplasm), encoded by dcuA [ECSP_5238] or dcuB [ECSP_5222] or dcuC [ECSP_0675]. Closed in the default model.
- Succinate [cytosol] + L-tartrate [periplasm] <-> Succinate [periplasm] + L-tartrate [cytosol]. Tartrate/succinate antiporter (periplasm), encoded by ygjE [ECSP_4036].
- H+ [periplasm] + Succinate [cytosol] -> H+ [cytosol] + Succinate [periplasm]. Succinate transport out via proton antiport (periplasm), no gene assigned.
- Fumarate [periplasm] + Succinate [cytosol] -> Fumarate [cytosol] + Succinate [periplasm]. Succinate:fumarate antiporter (periplasm), encoded by dcuB [ECSP_5222] or dcuC [ECSP_0675] or dcuA [ECSP_5238]. Closed in the default model.
- Succinate [cytosol] + D-tartrate [periplasm] -> Succinate [periplasm] + D-tartrate [cytosol]. Succinate:D-tartrate antiporter (periplasm), encoded by dcuB [ECSP_5222]. Closed in the default model.
- L-Arabinose [periplasm] + ATP [cytosol] + H2O [cytosol] -> ADP [cytosol] + L-Arabinose [cytosol] + H+ [cytosol] + Phosphate [cytosol]. L-arabinose transport via ABC system (periplasm) (EC 3.6.3.17), encoded by araF [ECSP_2473] and araG [ECSP_2472] and araH [ECSP_2471].
- L-Arabinose [periplasm] + H+ [periplasm] <-> L-Arabinose [cytosol] + H+ [cytosol]. L-arabinose transport via proton symport (periplasm), encoded by araE [ECSP_3794].
- L-Arabinose [cytosol] + H+ [periplasm] -> L-Arabinose [periplasm] + H+ [cytosol]. L-arabinose transport via proton antiport (periplasm), encoded by ydeA [ECSP_2013].
- 1,5-Diaminopentane [cytosol] + H+ [periplasm] + L-Lysine [periplasm] -> 1,5-Diaminopentane [periplasm] + H+ [cytosol] + L-Lysine [cytosol]. Lysine/Cadaverine antiporter (periplasm), encoded by cadB [ECSP_5232].
- H+ [periplasm] + L-Lysine [cytosol] -> H+ [cytosol] + L-Lysine [periplasm]. L-lysine transport out via proton antiport (cytoplasm to periplasm), encoded by argO [ECSP_3889].
- ATP [cytosol] + H2O [cytosol] + L-Lysine [periplasm] -> ADP [cytosol] + H+ [cytosol] + L-Lysine [cytosol] + Phosphate [cytosol]. L-lysine transport via ABC system (periplasm) (EC 3.6.3.21), encoded by argT [ECSP_3185] and hisM [ECSP_3182] and hisP [ECSP_3181] and hisQ [ECSP_3183].
- H+ [periplasm] + L-Lysine [periplasm] -> H+ [cytosol] + L-Lysine [cytosol]. L-lysine transport in via proton symport (periplasm), encoded by lysP [ECSP_3034].
- ATP [cytosol] + D-Carnitine [periplasm] + H2O [cytosol] -> ADP [cytosol] + D-Carnitine [cytosol] + H+ [cytosol] + Phosphate [cytosol]. D-carnitine transport via ABC system (periplasm), encoded by proV [ECSP_3625] and proW [ECSP_3626] and proX [ECSP_3627].
- D-Carnitine [periplasm] + H+ [periplasm] <-> D-Carnitine [cytosol] + H+ [cytosol]. D-carnitine outward transport (H+ antiport), encoded by proP [ECSP_5210].
- D-Carnitine [cytosol] + L-Carnitine [periplasm] -> D-Carnitine [periplasm] + L-Carnitine [cytosol]. L-carnitine/D-carnitine antiporter (periplasm), encoded by caiT [ECSP_0043].
- ATP [cytosol] + L-Cysteine [cytosol] + H2O [cytosol] -> ADP [cytosol] + L-Cysteine [periplasm] + H+ [cytosol] + Phosphate [cytosol]. L-cysteine export via ABC system (cytoplasm to periplasm) (EC 3.6.3.21), encoded by cydC [ECSP_0991] and cydD [ECSP_0992].
- ATP [cytosol] + L-Cysteine [periplasm] + H2O [cytosol] -> ADP [cytosol] + L-Cysteine [cytosol] + H+ [cytosol] + Phosphate [cytosol]. L-cysteine uptake via ABC system (periplasm) (EC 3.6.3.21), no gene assigned.
- L-Cysteine [cytosol] -> L-Cysteine [periplasm]. L-cysteine export via facilitated transport, encoded by yfiK [ECSP_3524] or ydeD [ECSP_2018].
- Formate [periplasm] + H+ [periplasm] -> Formate [cytosol] + H+ [cytosol]. Formate transport via proton symport (uptake only, periplasm), encoded by focA [ECSP_1008] or focB [ECSP_3431].
- Formate [cytosol] -> Formate [periplasm]. Formate transport via diffusion (cytoplasm to periplasm), encoded by focA [ECSP_1008] or focB [ECSP_3431].
- ATP [cytosol] + Reduced glutathione [cytosol] + H2O [cytosol] -> ADP [cytosol] + Reduced glutathione [periplasm] + H+ [cytosol] + Phosphate [cytosol]. Glutathione export via ABC system (cytoplasm to periplasm), encoded by cydC [ECSP_0991] and cydD [ECSP_0992].
- ATP [cytosol] + Reduced glutathione [periplasm] + H2O [cytosol] -> ADP [cytosol] + Reduced glutathione [cytosol] + H+ [cytosol] + Phosphate [cytosol]. Reduced glutathione via ABC system (periplasm), encoded by ECSP_0927 and ECSP_0928 and ECSP_0929 and ECSP_0930.
- H+ [cytosol] + Indole [cytosol] -> H+ [periplasm] + Indole [periplasm]. Indole transport via proton symport, irreversible (periplasm), encoded by (acrE [ECSP_4234] and acrF) and tolC [ECSP_4014].
- H+ [periplasm] + Indole [periplasm] <-> H+ [cytosol] + Indole [cytosol]. Indole transport via proton symport, reversible (periplasm), encoded by mtr [ECSP_4136].
- H+ [periplasm] + Lactose [cytosol] -> H+ [cytosol] + Lactose [periplasm]. Lactose transport via proton aniport (periplasm), encoded by setB [ECSP_3049] or ydeA [ECSP_2013].
- H+ [periplasm] + Lactose [periplasm] <-> H+ [cytosol] + Lactose [cytosol]. Lactose transport via proton symport (periplasm), encoded by lacY [ECSP_0405].
- H+ [periplasm] + Melibiose [periplasm] -> H+ [cytosol] + Melibiose [cytosol]. Melibiose transport in via symport (periplasm), encoded by melB [ECSP_5219].
- H+ [periplasm] + Melibiose [cytosol] -> H+ [cytosol] + Melibiose [periplasm]. Melibiose transport in via antiport (periplasm), encoded by ydeA [ECSP_2013].
- ATP [cytosol] + H2O [cytosol] + Spermidine [periplasm] -> ADP [cytosol] + H+ [cytosol] + Phosphate [cytosol] + Spermidine [cytosol]. Spermidine transport via ABC system (periplasm) (EC 3.6.3.31), encoded by (potA [ECSP_1486] and potB [ECSP_1485] and potC [ECSP_1424] and potD [ECSP_1423]) or (ydcS [ECSP_1920] and ydcT [ECSP_1921] and ydcU [ECSP_1922] and ydcV [ECSP_1923]).
- H+ [periplasm] + Spermidine [cytosol] -> H+ [cytosol] + Spermidine [periplasm]. Spermidine transport out via proton antiport (periplasm), encoded by mdtI [ECSP_2163] and mdtJ [ECSP_2164].
- ATP [cytosol] + H2O [cytosol] + L-Threonine [periplasm] -> ADP [cytosol] + H+ [cytosol] + Phosphate [cytosol] + L-Threonine [cytosol]. L-threonine transport via ABC system (periplasm), encoded by livF [ECSP_4407] and livG [ECSP_4408] and livH [ECSP_4410] and livJ [ECSP_4416] and livM [ECSP_4409].
- H+ [periplasm] + L-Threonine [cytosol] -> H+ [cytosol] + L-Threonine [periplasm]. L-threonine efflux transport via proton antiport (periplasm), encoded by rhtA [ECSP_0911] or rhtC [ECSP_4878].
- H+ [periplasm] + L-Threonine [periplasm] <-> H+ [cytosol] + L-Threonine [cytosol]. L-threonine reversible transport via proton symport (periplasm), encoded by tdcC [ECSP_4088].
- Sodium [periplasm] + L-Threonine [periplasm] -> Sodium [cytosol] + L-Threonine [cytosol]. L-threonine  via sodium symport (periplasm), encoded by sstT [ECSP_4063].
- D Arabinose [periplasm] + ATP [cytosol] + H2O [cytosol] -> ADP [cytosol] + D Arabinose [cytosol] + H+ [cytosol] + Phosphate [cytosol]. D-arabinose transport via ABC system (periplasm), encoded by araF [ECSP_2473] and araG [ECSP_2472] and araH [ECSP_2471].
- D Arabinose [cytosol] + H+ [periplasm] -> D Arabinose [periplasm] + H+ [cytosol]. D-arabinose transport via proton antiport (periplasm), encoded by ydeA [ECSP_2013].
- D Arabinose [periplasm] + H+ [periplasm] <-> D Arabinose [cytosol] + H+ [cytosol]. D-arabinose transport via proton symport (periplasm), encoded by araE [ECSP_3794].

Subsystem: Transport, Inner Membrane